Caption: The main steps of carotenoid biosynthesis and related pathways in plants. The methylerythritol 4-phosphate (MEP) pathway produces isoprenoids in plastids leading to the production of geranylgeranyl pyrophosphate (GGPP). Phytoene synthase (PSY) is the first enzyme in the carotenogenic pathway and produces phytoene. In plants, phytoene is then desaturated and isomerized by phytoene desaturase (PDS), ζ–carotene desaturase (ZDS), ζ–carotene isomerase (Z-ISO) and prolycopene isomerase (CRTISO) forming lycopene. In bacteria, these reactions are carried out by a single multifunctional enzyme, phytoene desaturase (CRTI). β-carotene is produced if lycopene is cyclized only by lycopene β-cyclase (LCYB) whilst α-carotene is produced if both LCYB and lycopene ε-cyclase (LCYE) are involved. β-carotene hydroxylase (CHYB) and ε-carotene hydroxylase (CHYE) produce lutein. CHYB produces zeaxanthin, which can be converted into violaxanthin by zeaxanthin epoxidase (ZEP). The reverse step can be carried out by violaxanthin de-epoxidase (VDE). Violaxanthin is the precursor of abscisic acid. Dotted arrows indicate multiple enzymatic reactions. Solid gray arrows represent different steps of the carotenogenic pathway. The blue arrow indicates consecutive desaturations carried out by bacterial CRTI.
Paper: Daucus carota DcPSY2 and DcLCYB1 as Tools for Carotenoid Metabolic Engineering to Improve the Nutritional Value of Fruits. Daniela Arias, et al. Front Plant Sci. 2021;12:677553. PMC8427143, F1
Pathway figure: Daucus carota DcPSY2 and DcLCYB1 as Tools for Carotenoid Metabolic Engineering to Improve the Nutritional Value of Fruits
